Pathway: beta-D-glucan degradation
Organism: Nicotiana plumbaginifolia (Leadwort-leaved tobacco) (Tex-Mex tobacco)

Class: Glycan metabolism

Member: Lichenase, gene GN1, UniProt P07979, EC 3.2.1.73
  Hydrolysis of (1->4)-beta-D-glucosidic linkages in beta-D-glucans containing (1->3)- and (1->4)-bonds.
